SMN complex
Homo sapiens, CORUM

Assembly of the Sm-class of U-rich small nuclear ribonucleoprotein particles (U snRNPs) is a process facilitated by the macromolecular survival of motor neuron (SMN) complex. The SMN complex is found both in the cytoplasm and in the nucleus, where it is concentrated in gems, nuclear bodies similar in size and number to Cajal (coiled) bodies and often associated with them.

Functions: RNA binding; nucleus; cytoplasm; RNA splicing; RNA biosynthetic process; protein-containing complex assembly
Disease: Spinal muscular atrophy (SMA) is the most common genetic cause of infant mortality. Deletions or mutations in the survival of motor neurons (SMN1) gene, the SMA-causing gene, are detected in over 95% of SMA patients.
Cell line: HeLa cells
Purification: anti tag coimmunoprecipitation
Reference: PMID 11748230

Subunits (15):
- GEMIN5 (gem nuclear organelle associated protein 5): Gem-associated protein 5
- SNRPD2 (small nuclear ribonucleoprotein D2 polypeptide): Small nuclear ribonucleoprotein Sm D2
- SNRPF (small nuclear ribonucleoprotein polypeptide F): Small nuclear ribonucleoprotein F
- SNRPB (small nuclear ribonucleoprotein polypeptides B and B1): Small nuclear ribonucleoprotein-associated proteins B and B'
- SNRPG (small nuclear ribonucleoprotein polypeptide G): Small nuclear ribonucleoprotein G
- SNRPN (small nuclear ribonucleoprotein polypeptide N): Small nuclear ribonucleoprotein-associated protein N
- GEMIN7 (gem nuclear organelle associated protein 7): Gem-associated protein 7
- SNRPD3 (small nuclear ribonucleoprotein D3 polypeptide): Small nuclear ribonucleoprotein Sm D3
- GEMIN2 (gem nuclear organelle associated protein 2): Gem-associated protein 2
- GEMIN4 (gem nuclear organelle associated protein 4): Gem-associated protein 4
- SNRPA (small nuclear ribonucleoprotein polypeptide A): U1 small nuclear ribonucleoprotein A
- SNRPD1 (small nuclear ribonucleoprotein D1 polypeptide): Small nuclear ribonucleoprotein Sm D1
- DDX20 (DEAD-box helicase 20): Probable ATP-dependent RNA helicase DDX20
- SNRPE (small nuclear ribonucleoprotein polypeptide E): Small nuclear ribonucleoprotein E
- GEMIN6 (gem nuclear organelle associated protein 6): Gem-associated protein 6
